OptFlux repository model iWV1314: Vitamin B6 Metabolism
Organism: an organism that the file does not name
12 reactions and 4 genes.

reaction | equation | compartment | EC | gene rule | PMID
Pyridoxal 5-phosphate synthase | D-glyceraldehyde 3-phosphate_C3H7O6P + D-ribulose 5-phosphate_C5H11O8P → phosphate_H3O4P + pyridoxal 5'-phosphate_C8H10NO6P | cytosol | 4.-.-.- | AO090701000725 | -
Pyridoxal kinase | pyridoxamine_C8H12N2O2 + ATP_C10H16N5O13P3 → pyridoxamine 5'-phosphate_C8H13N2O5P + ADP_C10H15N5O10P2 | cytosol | 2.7.1.35 | AO090005000781 | -
Pyridoxamine phosphate oxidase | H2O_H2O + oxygen + pyridoxamine 5'-phosphate_C8H13N2O5P → pyridoxal 5'-phosphate_C8H10NO6P + NH3_H3N + hydrogen peroxide_H2O2 | cytosol | 1.4.3.5 | AO090020000331 | -
Pyridoxamine phosphate oxidase | H2O_H2O + oxygen + pyridoxal_C8H9NO3 + NH3_H3N ⇌ pyridoxamine_C8H12N2O2 + hydrogen peroxide_H2O2 | cytosol | 1.4.3.5 | AO090020000331 | -
Pyridoxamine phosphate oxidase | H2O_H2O + oxygen + pyridoxamine_C8H12N2O2 ⇌ pyridoxal_C8H9NO3 + NH3_H3N + hydrogen peroxide_H2O2 | cytosol | 1.4.3.5 | AO090010000473 | -
Pyridoxamine phosphate oxidase | pyridoxine_C8H11NO3 + oxygen ⇌ pyridoxal_C8H9NO3 + hydrogen peroxide_H2O2 | cytosol | 1.4.3.5 | AO090010000473 | -
Pyridoxamine phosphate oxidase | H2O_H2O + oxygen + pyridoxal_C8H9NO3 ⇌ pyridoxine_C8H11NO3 + hydrogen peroxide_H2O2 | cytosol | 1.4.3.5 | AO090020000331 | -
Pyridoxal kinase | pyridoxine_C8H11NO3 + ATP_C10H16N5O13P3 → pyridoxine 5'-phosphate_C8H12NO6P + ADP_C10H15N5O10P2 | cytosol | 2.7.1.35 | AO090005000781 | -
Pyridoxamine phosphate oxidase | H2O_H2O + oxygen + pyridoxine 5'-phosphate_C8H12NO6P → pyridoxal 5'-phosphate_C8H10NO6P + hydrogen peroxide_H2O2 | cytosol | 1.4.3.5 | AO090010000473 | -
Pyridoxamine phosphate oxidase | H2O_H2O + oxygen + pyridoxine 5'-phosphate_C8H12NO6P → pyridoxal 5'-phosphate_C8H10NO6P + hydrogen peroxide_H2O2 | cytosol | 1.4.3.5 | AO090020000331 | -
Pyridoxal kinase | pyridoxal_C8H9NO3 + ATP_C10H16N5O13P3 → pyridoxal 5'-phosphate_C8H10NO6P + ADP_C10H15N5O10P2 | cytosol | 2.7.1.35 | AO090005000781 | -
Pyridoxamine phosphate oxidase | H2O_H2O + oxygen + pyridoxamine 5'-phosphate_C8H13N2O5P → pyridoxal 5'-phosphate_C8H10NO6P + NH3_H3N + hydrogen peroxide_H2O2 | cytosol | 1.4.3.5 | AO090010000473 | -